MNXR198632: Galactofuranose transferse (M tb)

Reaction: 30 UDP (MNXM1102128) + Galactofuranosyl(30)-rhamanosyl-N-acetylglucosamyl-undecaprenyl diphosphate (M tb) (MNXM7366) = 30 UDP-alpha-D-galactofuranose (MNXM1102185) + Rhamanosyl-N-acetylglucosamyl-undecaprenyl diphosphate (MNXM1372292) + H2O (WATER)
Not balanced or not checked.

The same reaction in each source database:
- BiGG GALFT (Galactofuranose transferse (M tb)): 30 H+ + 30 UDP C9H11N2O12P2 + Galactofuranosyl(30)-rhamanosyl-N-acetylglucosamyl-undecaprenyl diphosphate (M tb) = H2O H2O + Rhamanosyl-N-acetylglucosamyl-undecaprenyl diphosphate + 30 UDP-D-galacto-1,4-furanose
